MNXR116962: RXN-11463.c

Reaction: 2-hydroxy-4-isopropenylcyclohexanecarboxylic acid = H(+) + perillate + H2O
Mass and charge balanced.

The same reaction in each source database:
- MetaCyc RXN-11463: perillate + H2O = 6-hydroxy-perillate
- ModelSEED rxn21847 (RXN-11463.c): H2O + Perillic acid = 6-hydroxy-perillate
